Zfp354b (MGI:MGI:1351476)
Organism: Mus musculus
Type: Gene Ontology causal activity model

Annotated activities:
- Zfp354b has chromatin binding [direct assay: PMID 24105743]
- Zfp354b acts causally upstream of or within negative regulation of transcription by RNA polymerase II (input Fas; input Sfrp1) [direct assay: PMID 24105743]